Organism: Janthinobacterium sp. (strain Marseille) (Minibacterium massiliensis)

Member: Bifunctional protein FolD, gene folD (mma_0672), UniProt A6SVR5, EC 1.5.1.5, 3.5.4.9
  (6R)-5,10-methylene-5,6,7,8-tetrahydrofolate + NADP(+) = (6R)-5,10-methenyltetrahydrofolate + NADPH [RHEA:22812]
  (6R)-5,10-methenyltetrahydrofolate + H2O = (6R)-10-formyltetrahydrofolate + H(+) [RHEA:23700]
  Evidence for the pathway: by sequence model
Member: Serine hydroxymethyltransferase, gene glyA (mma_2443), UniProt A6T0T6, EC 2.1.2.1
  (6R)-5,10-methylene-5,6,7,8-tetrahydrofolate + glycine + H2O = (6S)-5,6,7,8-tetrahydrofolate + L-serine [RHEA:15481]
  Cofactors: pyridoxal 5'-phosphate
  Location: Cytoplasm
  Evidence for the pathway: by sequence model

Pathway: tetrahydrofolate interconversion (one-carbon metabolism) in Janthinobacterium sp. (strain Marseille) (Minibacterium massiliensis).
